PTK6 Expression

Organism: Homo sapiens
Source: Reactome R-HSA-8849473

Part of: Signaling by PTK6

Levels of PTK6 increase under hypoxic conditions due to direct transcriptional regulation of PTK6 gene by hypoxia inducible transcription factors (HIFs) (Regan Anderson et al. 2013). PTK6 protein levels are also rapidly stabilized in hypoxic conditions in a HIF-independent manner (Pires et al. 2014). It has also been shown that PTK6 is ubiquitinated in normoxic conditions by a so far unknown E3 ligase (Pires et al. 2014).
PMID: 25019382, 23928995

Steps in order:

Step 1: HIF1A,EPAS1 bind PTK6 gene
HIF1A (HIF1-alpha) and/or EPAS1 (HIF2A), probably in association with other transcription factors, binds hypoxia response elements (HREs) in the promoter region of the PTK6 (BRK) gene (Regan Anderson et al. 2013). EPAS1 was recently found to cooperate with the activated glucocorticoid receptor NR3C1 (GCR) and its cofactor PELP1 in binding to the adjacent hypoxia response and glucocorticoid response PTK6 promoter elements (Regan Anderson et al. 2016).
Equation: HIF1A,EPAS1 + PTK6 Gene -> HIF1A,EPAS1:PTK6 Gene
Location: nucleoplasm
Where:
  HIF1A,EPAS1 = any of HIF1A, EPAS1
  HIF1A,EPAS1:PTK6 Gene = complex of HIF1A,EPAS1, PTK6 Gene
PMID: 26825173, 23928995
Leads to: step 3

Step 2: EPAS1 (HIF2A) and activated NR3C1 (GCR) bind PTK6 gene
EPAS1 (HIF2A) and dexamethasone-activated glucocorticoid receptor NR3C1 (GCR or GR), in the presence of the NR3C1 co-factor PELP1, cooperatively bind to adjacent hypoxia response and glucocorticoid response elements in the PTK6 gene promoter. The cooperative binding of EPAS1 and NR3C1 to the PTK6 gene promoter may be facilitated by p38 MAPK-mediated phosphorylation of NR3C1 on serine residue S134. EPAS1 expression can also be stimulated by the activated NR3C1. EPAS1 and NR3C1-mediated activation of PTK6 expression may play an important role in the progression of the triple negative breast cancer (Regan Anderson et al. 2016).
Equation: EPAS1 + PELP1 + PTK6 Gene + GR:Glucocorticoid ligand dimer -> PTK6 Gene:EPAS1:NR3C1:Glucocorticoid ligand:PELP1
Location: nucleoplasm
Where:
  GR:Glucocorticoid ligand dimer = complex of 2 GR:Gluoocorticoid
  GR:Gluoocorticoid = complex of (NR3C1 ligand), NR3C1
  (NR3C1 ligand) = any of ALDO, 11DCORST, CORST, CORT
  ALDO = aldosterone
  11DCORST = 11-deoxycorticosterone
  CORST = corticosterone
  CORT = cortisol
  PTK6 Gene:EPAS1:NR3C1:Glucocorticoid ligand:PELP1 = complex of EPAS1, PELP1, PTK6 Gene, GR:Glucocorticoid ligand dimer
PMID: 26825173
Leads to: step 3

Step 3: HIF1A,EPAS1 promote PTK6 gene expression
Binding of HIF1A (HIF1-alpha) and/or EPAS1 (HIF2A) to hypoxia response elements (HREs) in the promoter region of the PTK6 (BRK) gene stimulates PTK6 transcription at hypoxia (Regan Anderson et al. 2013). EPAS1 was recently reported to cooperate with the activated glucocorticoid receptor NR3C1 (GCR) and its cofactor PELP1 in the stimulation of PTK6 transcription (Regan Anderson et al. 2016).
Equation: PTK6 Gene [nucleoplasm] -> PTK6 [cytosol]
Activators (+): PTK6 Gene:EPAS1:NR3C1:Glucocorticoid ligand:PELP1 [nucleoplasm] (active unit: GR:Glucocorticoid ligand dimer, PELP1, EPAS1) | HIF1A,EPAS1:PTK6 Gene [nucleoplasm] (active unit: HIF1A,EPAS1)
PMID: 26825173, 23928995
Leads on, in another pathway, to: Activated ERBB2 binds PTK6 (BRK) (in ERBB2 Activates PTK6 Signaling)

Genes (5): EPAS1, HIF1A, NR3C1, PELP1, PTK6